roridin A
Mus musculus, Comparative Toxicogenomics Database, MeSH C038849

Roridin A results in increased expression of mRNA:
- Bax, Cxcl2, Dffb, Eif2ak2, Fas, Il1a, Il1b, Il6, Tnf, Trp53 (PMID 17483119)

Interactions in context:
- lipopolysaccharide, Escherichia coli O111 B4 promotes the reaction [roridin A results in increased expression of CXCL2 mRNA] (PMID 17483119)
- roridin A promotes the reaction [lipopolysaccharide, Escherichia coli O111 B4 results in increased expression of CXCL2 mRNA] (PMID 17483119)
- lipopolysaccharide, Escherichia coli O111 B4 promotes the reaction [roridin A results in increased expression of EIF2AK2 mRNA] (PMID 17483119)
- roridin A promotes the reaction [lipopolysaccharide, Escherichia coli O111 B4 results in increased expression of EIF2AK2 mRNA] (PMID 17483119)
- roridin A promotes the reaction [lipopolysaccharide, Escherichia coli O111 B4 results in increased expression of FAS mRNA] (PMID 17483119)
- roridin A promotes the reaction [lipopolysaccharide, Escherichia coli O111 B4 results in increased expression of FASL mRNA] (PMID 17483119)
- roridin A results in increased degradation of and results in decreased expression of HSPA5 protein (PMID 19336499)
- [lipopolysaccharide, Escherichia coli O111 B4 co-treated with roridin A] affects the expression of IL1A mRNA (PMID 17483119)
- [lipopolysaccharide, Escherichia coli O111 B4 co-treated with roridin A] affects the expression of IL1B mRNA (PMID 17483119)
- lipopolysaccharide, Escherichia coli O111 B4 promotes the reaction [roridin A results in increased expression of IL6 mRNA] (PMID 17483119)
- roridin A promotes the reaction [lipopolysaccharide, Escherichia coli O111 B4 results in increased expression of IL6 mRNA] (PMID 17483119)
- [lipopolysaccharide, Escherichia coli O111 B4 co-treated with roridin A] affects the expression of TNF mRNA (PMID 17483119)
